Organism: Homo sapiens
EC: 2.7.11.1
General function: Involved in binding
Specific function: Regulatory subunit of the PI3K complex. May regulate membrane trafficking late in the endocytic pathway
Domains: WD40 (PF00400), Pkinase (PF00069), HEAT (PF02985)

## Associated metabolites
Manganese; Adenosine triphosphate; ADP

## Pathways
Inositol phosphate metabolism (map00562); Joubert syndrome (SMP00582); Phosphatidylinositol Phosphate Metabolism (SMP00463)

## Gene Ontology
Function: protein serine/threonine kinase activity; protein kinase activity; catalytic activity; atp binding; adenyl ribonucleotide binding; adenyl nucleotide binding; binding; transferase activity; purine nucleoside binding; nucleoside binding; kinase activity; transferase activity, transferring phosphorus-containing groups
Process: protein amino acid phosphorylation; phosphorylation; phosphate metabolic process; phosphorus metabolic process; cellular metabolic process; metabolic process

## References
PMID 15489334, PMID 18691976, PMID 19369195, PMID 16959974, PMID 17344846, PMID 19270696, PMID 8999962

Protein: Phosphoinositide 3-kinase regulatory subunit 4 (gene PIK3R4, UniProt Q99570, HMDBP08851, locus 3q22.1); also called PI3-kinase p150 subunit, PI3-kinase regulatory subunit 4, Phosphoinositide 3-kinase adaptor protein